SynGO synapse annotation of Prickle2
Organism: Mus musculus
Type: Gene Ontology causal activity model
Rationale: Prickle1 (PK1) and Prickle2 (PK2) are involved in synapse formation and maintenance. Figure 1, S2: "To address whether PK1 and PK2 are also engaged in regulating the number of glutamatergic synapses in adulthood, we injected sgRNA viruses into the same brain regions of the Cre-dependent Cas9 mice at the age of 8 to 9 weeks. At 12 weeks, we found PK1 deletion led to an average of 41.5% reduction, and PK2 deletion resulted in an average of 57.5% reduction. Thus, PK1 and PK2 are critical not only for the assembly of glutamatergic synapses but also for their maintenance in adulthood. To examine whether PK1 and PK2 are functionally overlapping, we performed double knockout by injection of both the PK1 sgRNA virus and the PK2 sgRNA virus to the dorsal HPC and mPFC of the Cre-dependent Cas9 knock-in mice. Double knockout caused an average reduction of 72.5 and 75% during development and adulthood, respectively." These findings were confirmed using conditional knockouts in Figure 2.. Experimental description: All experiments were performed on mice. M&M: "Dissociated hippocampal neurons were prepared from embryonic day 18 (E18) mouse hippocampi" antibodies: anti-PK1 (Proteintech, 22589-1-AP) anti-PK2 (Millipore Sigma, MABN1529) Schematic of the designs of the PK1 and PK2 cKO mice using the CRISPR-Cas9 system is shown in Figure 2.

Annotated activities:
1. activity of Prickle2 [cell-based assay, confocal microscopy, immunodetection assay, knockout, super-resolution microscopy: PMID 34613779]
   part of: maintenance of postsynaptic density structure (occurs in glutamatergic synapse (part of hippocampal formation)) [PMID 34613779]

Gene products: Prickle2